Organism: Homo sapiens

Regulation collected from pathway and interaction resources:
1. JUN (Transcription factor Jun) acts on [this gene product] [NRF2ome; PMID 12490281]
2. MAFF (Transcription factor MafF) acts on [this gene product] [NRF2ome; PMID 12490281]
3. Binding partners, no direction known: CHGB [HPRD, SPIKE; PMID 16169070]

Intercellular roles and location: intracellular, transmembrane, transmembrane predicted

Target: MOGS
Identifier: Q13724
Protein name: Mannosyl-oligosaccharide glucosidase